# ubc7

Organism: Schizosaccharomyces pombe
Source: Gene Ontology annotations (PomBase)

Targets (1):
- hrd1 (SPBC17D11.02c), synviolin family ubiquitin-protein ligase Hrd1: target of ubiquitin conjugating enzyme activity, author statement, PMID 19520858

Regulator gene: SPBP16F5.04, ubiquitin-conjugating enzyme Ubc7
